3,4-Dichloro-N-methyl-N-(2-(1-pyrrolidinyl)-cyclohexyl)-benzeneacetamide, (trans)-Isomer
Mus musculus, Comparative Toxicogenomics Database, MeSH D019900

3,4-Dichloro-N-methyl-N-(2-(1-pyrrolidinyl)-cyclohexyl)-benzeneacetamide, (trans)-Isomer results in increased activity of protein:
- Oprk1 (PMID 27231154)

Interactions in context:
- 3,4-Dichloro-N-methyl-N-(2-(1-pyrrolidinyl)-cyclohexyl)-benzeneacetamide, (trans)-Isomer binds to and results in increased activity of OPRK1 protein (PMID 18385270)
- [3,4-Dichloro-N-methyl-N-(2-(1-pyrrolidinyl)-cyclohexyl)-benzeneacetamide, (trans)-Isomer binds to and results in increased activity of OPRK1 protein] which results in increased phosphorylation of STAT3 protein (PMID 18385270)
- OPRK1 protein affects the susceptibility to 3,4-Dichloro-N-methyl-N-(2-(1-pyrrolidinyl)-cyclohexyl)-benzeneacetamide, (trans)-Isomer (PMID 29669290)

Effects on cell and tissue processes:
- [3,4-Dichloro-N-methyl-N-(2-(1-pyrrolidinyl)-cyclohexyl)-benzeneacetamide, (trans)-Isomer binds to and results in increased activity of OPRK1 protein] which results in increased cell population proliferation, in Mesangial Cells, Cells, Cultured (PMID 18385270)
- STAT3 protein promotes the reaction [[3,4-Dichloro-N-methyl-N-(2-(1-pyrrolidinyl)-cyclohexyl)-benzeneacetamide, (trans)-Isomer binds to and results in increased activity of OPRK1 protein] which results in increased cell population proliferation], in Mesangial Cells, Cells, Cultured (PMID 18385270)
- 3,4-Dichloro-N-methyl-N-(2-(1-pyrrolidinyl)-cyclohexyl)-benzeneacetamide, (trans)-Isomer inhibits the reaction [[Acetone co-treated with Ether co-treated with Water] results in increased chemosensory behavior], in Skin (PMID 29669290)
- 3,4-Dichloro-N-methyl-N-(2-(1-pyrrolidinyl)-cyclohexyl)-benzeneacetamide, (trans)-Isomer inhibits the reaction [Chloroquine results in increased chemosensory behavior], in Skin (PMID 29669290)
- 3,4-Dichloro-N-methyl-N-(2-(1-pyrrolidinyl)-cyclohexyl)-benzeneacetamide, (trans)-Isomer inhibits the reaction [Dinitrofluorobenzene results in increased chemosensory behavior], in Skin (PMID 29669290)
- GRPR protein affects the reaction [3,4-Dichloro-N-methyl-N-(2-(1-pyrrolidinyl)-cyclohexyl)-benzeneacetamide, (trans)-Isomer inhibits the reaction [Chloroquine results in increased chemosensory behavior]], in Skin (PMID 29669290)
- OPRK1 protein affects the reaction [3,4-Dichloro-N-methyl-N-(2-(1-pyrrolidinyl)-cyclohexyl)-benzeneacetamide, (trans)-Isomer inhibits the reaction [Chloroquine results in increased chemosensory behavior]], in Skin (PMID 29669290)
- PRKCD protein affects the reaction [3,4-Dichloro-N-methyl-N-(2-(1-pyrrolidinyl)-cyclohexyl)-benzeneacetamide, (trans)-Isomer inhibits the reaction [Chloroquine results in increased chemosensory behavior]], in Skin (PMID 29669290)
- [Dronabinol results in increased negative regulation of response to drug] inhibits the reaction [3,4-Dichloro-N-methyl-N-(2-(1-pyrrolidinyl)-cyclohexyl)-benzeneacetamide, (trans)-Isomer results in increased positive regulation of urine volume], in Urine (PMID 27231154)
- 3,4-Dichloro-N-methyl-N-(2-(1-pyrrolidinyl)-cyclohexyl)-benzeneacetamide, (trans)-Isomer results in increased positive regulation of urine volume, in Urine (PMID 27231154)
